A KEGG ortholog group

## Functional classification
- KEGG Orthology (KO) > Brite Hierarchies > Protein families: genetic information processing > Transcription factors
- Transcription factors > Eukaryotic type > Other transcription factors > DMRT

This ortholog is doublesex- and mab-3-related transcription factor 4/5.
KEGG ortholog K19491
Symbol: DMRT4_5, DMRTA

## Genes in model organisms
- Homo sapiens (human): DMRTA2, DMRTA1
- Mus musculus (house mouse): Dmrta1, Dmrta2
- Drosophila melanogaster (fruit fly): dmrt99B
- Rattus norvegicus (rat): Dmrta1, Dmrta2
- Danio rerio (zebrafish): dmrta2

## Cross-references
- GO: 0000987

## References
- Bellefroid EJ et al. Expanding roles for the evolutionarily conserved Dmrt sex transcriptional regulators during embryogenesis. Cell Mol Life Sci 70:3829-45 (2013) doi:10.1007/s00018-013-1288-2
- Hong CS et al. The function of Dmrt genes in vertebrate development: it is not just about sex. Dev Biol 310:1-9 (2007) doi:10.1016/j.ydbio.2007.07.035
